Organism: Homo sapiens

Regulation collected from pathway and interaction resources:
PRKCI (Protein kinase C iota type) acts on [this gene product] [HINT, HPRD, HuRI, InnateDB, IntAct, Lit-BM-17, PhosphoPoint, SPIKE, Wang; PMID 11260256, 14676191, 26496610, 33961781, 35271311, 12725730, 25416956, 32296183, 23439680, 23718855, 26186194, 17145710]
CDC42 (Cell division control protein 42 homolog) activates [this gene product] [HINT, HPRD, HuRI, InnateDB, IntAct, Lit-BM-17, SPIKE, Wang; PMID 10934474, 11162552, 11260256, 12606577, 14676191, 23439680, 20936779, 25416956, 32296183, 17145710]
PRKCZ (Protein kinase C zeta type) acts on [this gene product] [HINT, HPRD, HuRI, InnateDB, IntAct, Lit-BM-17, PhosphoPoint, SPIKE, Wang; PMID 11260256, 12887891, 14676191, 25852190, 32707033, 33961781, 27107012, 32296183, 26186194, 17145710]
PRKCG (Protein kinase C gamma type) acts on [this gene product] [HPRD, PhosphoPoint; PMID 14676191]
AR (Androgen receptor) regulates transcription of [this gene product] [HTRIdb; PMID 20610535]
Binding partners, no direction known: CEP76 [HuRI, IntAct; PMID 25416956, 32296183]; LLGL1 [HINT, InnateDB; PMID 14676191, 24366813, 26496610, 33961781, 12725730]; LLGL2 [HINT, InnateDB; PMID 14676191, 26496610, 33961781, 12725730]; PALS1 [HPRD, Wang; PMID 12545177]; PARD3 [HINT, HPRD, InnateDB, IntAct, SPIKE; PMID 14676191, 26496610, 33961781, 12459187, 12725730, 15782111, 17145710]; PARD6A [HINT, HPRD, SPIKE; PMID 14676191, 26496610, 17145710]; PNMA1 [HPRD, SPIKE; PMID 14676191, 17145710]; RAC1 [HPRD, InnateDB, Lit-BM-17, SPIKE; PMID 11260256, 17145710]; RHOJ [HINT, HuRI, IntAct; PMID 33961781, 25416956, 32296183]; RHOQ [HINT, HPRD, HuRI, Lit-BM-17; PMID 10934474, 11162552]; YWHAH [HINT, HPRD, IntAct, SPIKE; PMID 14676191, 26496610, 17145710]; YWHAZ [HPRD, SPIKE; PMID 14676191, 17145710]

Intercellular roles and location: intracellular, plasma membrane, tight junction

Target: PARD6B
Identifier: Q9BYG5
Protein name: Partitioning defective 6 homolog beta